COX10 (SGD:S000006093)
Organism: Saccharomyces cerevisiae S288C
Type: Gene Ontology causal activity model

Annotated activities:
- COX10 acts in heme A biosynthetic process [mutant phenotype: PMID 8118433]
- COX10 has protoheme IX farnesyltransferase activity [sequence similarity: PMID 8118433]
Other statements:
- COX10 (located in mitochondrion) [high throughput direct assay: PMID 14576278]